Multiple signaling pathways drive EMT in GBC cells
Epithelial-to-mesenchymal transition in gallbladder cancer: from clinical evidence to cellular regulatory networks. Sunwang Xu, et al. Cell Death Discov. 2017;3:17069. PMC5702855, Figure 2

Multiple signaling pathways drive EMT in GBC cells. The TGF-β signaling pathway, Wnt signaling pathway and the Hh signaling pathway can govern the switch from an epithelial to a mesenchymal phenotype by upregulating oncogenic or decreasing tumor-suppressive gene expression. In addition, these signaling pathways can be activated or inhibited by multiple cellular factors.

Text mining of the figure suggests these Homo sapiens genes: SHH, SMO, CD44, CD24, MTOR, GSK3B, APC, SMAD3, CTNNB1, CIZ1, GLI1, WIF1
